2,5-Dioxopentanoate (cpd00340) in ModelSEED biochemistry

formula C5H5O4, charge -1, mass 129.0; SMILES O=CCCC(=O)C(=O)[O-]; InChIKey VHKNBDIQDAXGBL-UHFFFAOYSA-M

Synonyms: 2,5-dioxovalerate; 2-Oxoglutarate semialdehyde; 2-ketoglutarate semialdehyde; 2-oxoglutarate semialdehyde; alpha-ketoglutarate semialdehyde

KEGG C00433; MetaCyc CPD-654; ChEBI 58136; BiGG 25dop

Formed in:
- 2-dehydro-3-deoxy-L-arabinonate => H2O + 2,5-Dioxopentanoate (rxn01633, EC 4.2.1.141, 4.2.1.43)
- H+ + 5-Dehydro-4-deoxy-D-glucarate => H2O + CO2 + 2,5-Dioxopentanoate (rxn01634, EC 4.2.1.41)
- H2O + H+ + 1-Pyrroline-4-hydroxy-2-carboxylate <=> NH3 + 2,5-Dioxopentanoate (rxn01635, EC 3.5.4.22)
- 2-Dehydro-3-deoxy-D-pentonate => H2O + 2,5-Dioxopentanoate (rxn16048, EC 4.2.1.141)
- 2-Oxo-4-hydroxy-5-aminovalerate => NH3 + 2,5-Dioxopentanoate (rxn16113)
Consumed in:
- H2O + NADP + 2,5-Dioxopentanoate => NADPH + 2-Oxoglutarate + 2 H+ (rxn00196, EC 1.2.1.26, 1.2.1.3)
- H2O + 2,5-Dioxopentanoate + NAD-P-OR-NOP <=> 2-Oxoglutarate + 2 H+ + NADH-P-OR-NOP (rxn25138, EC 1.2.1.26)
- H2O + NAD + 2,5-Dioxopentanoate => NADH + 2-Oxoglutarate + 2 H+ (rxn37372, EC 1.2.1.26)